Kinetic measurements of one enzymatic reaction
Homo sapiens: non-specific serine/threonine protein kinase (EC 2.7.11.1).
  forward direction; rate law Michaelis-Menten; recombinant; pH 7.5, 30 °C; concentration(unknown compound) 3.333e-09 M s^-1, concentration(ATP) 0.0001 M, Km(Arg-Pro-Arg-Gly-Ser-Ser-Phe) 6e-05 M, Vmax 2.717e-06 mol s^-1 g^-1

Reaction: ATP + Arg-Pro-Arg-Gly-Ser-Ser-Phe <-> ADP + Arg-Pro-Arg-Gly-Ser-Ser-phosphate-Phe (SABIO-RK)